Relations of Homo sapiens PIGO in Comparative Toxicogenomics Database, through Pathway Commons
This database curates links between chemicals and genes. Its gene-to-gene pairs are inferred by rule, often only because both genes are linked to the same chemical, so the cited papers may not show a direct effect.

PIGO is affected by Arsenic Trioxide [PMID 15761015]; CGP 52608 [PMID 28238834]; N(alpha)-methyl-L-tryptophan [PMID 31054353]; acrylamide [PMID 32763439]; aristolochic acid A [PMID 33212167]; cobalt dichloride [PMID 19376846]; copper(II) sulfate [PMID 19549813]; doxorubicin [PMID 29803840]; methotrexate [PMID 24449571]; sodium arsenite [PMID 21457566]; sunitinib [PMID 31533062]; testosterone [PMID 33359661].
PIGO is in a complex with RORA.